MNXR134182: L-amino acid oxidase

Reaction: L-alanine + O2 + H2O = pyruvate + NH4(+) + H2O2
Mass and charge balanced.
Compounds:
- L-alanine (MNXM1105732; chebi:57972), C3H7NO2, charge 0, SMILES C[C@H]([NH3+])C(=O)[O-]
- O2 (MNXM735438; chebi:15379), O2, charge 0, SMILES O=O
- H2O (WATER; mnx:WATER), H2O, charge 0, SMILES [H]O[H]
- pyruvate (MNXM23; chebi:15361), C3H3O3, charge -1, SMILES CC(=O)C(=O)[O-]
- NH4(+) (MNXM729302; chebi:28938), H4N, charge 1, SMILES [H][N+]([H])([H])[H]
- H2O2 (MNXM732620; chebi:16240), H2O2, charge 0, SMILES [H]OO[H]
EC numbers: 1.4.3.2 (L-amino-acid oxidase)

The same reaction in each source database:
- Rhea 61264: L-alanine + O2 + H2O = pyruvate + H2O2 + NH4(+)
- SABIO-RK 9998: H2O + L-Alanine + O2 = Pyruvate + NH3 + H2O2
- ModelSEED rxn38886 (L-amino acid oxidase; L-AMINO-ACID-OXIDASE-RXN.c.chlamyexp.L-ALPHA-ALANINE_PYRUVATE; Ophio-amino-acid oxidase): H2O + O2 + L-Alanine = NH3 + Pyruvate + H2O2
- ModelSEED rxn38889 (L-amino acid oxidase; L-AMINO-ACID-OXIDASE-RXN.p.chlamyexp.L-ALPHA-ALANINE_PYRUVATE; Ophio-amino-acid oxidase): H2O + O2 + L-Alanine = NH3 + Pyruvate + H2O2
